Pathway figure: Scheme for the synthesis of BGVE, GSBVE, and Beta-guaiacyl-Alpha-veratrylglycerone (B(R)GVG and B(S)GVG)
Paper: Stereochemical Features of Glutathione-dependent Enzymes in the Sphingobium sp. Strain SYK-6 β-Aryl Etherase Pathway. Daniel L. Gall, et al. J Biol Chem. 2014 Mar 21;289(12):8656-8667. PMC3961688, F2

Caption: Scheme for the synthesis of βGVE, GS-βVE, and β-guaiacyl-α-veratrylglycerone (β(R)GVG and β(S)GVG). Reagents and conditions were as follows: pyridinium tribromide, EtOAc, 30 min, 59% (i); guaiacol, K2CO3, acetone, 4 h, 82% (ii); glutathione, NaHCO3, 1:1 acetone/water, 14 h, 100% (iii); formaldehyde, K2CO3, 1,4-dioxane, 3 h, 88% (iv); chiral chromatography, ethanol/hexane (v). See supplemental material for details.
